# NtrC regulon

Organism: Aeromonas salmonicida subsp. salmonicida A449
Source: RegPrecise 3
Regulator type: Transcription factor
Regulation mode: activator (repressor)
Size: 8 genes in 5 operons
Method: comparative genomics reconstruction; positions are relative to the first gene's start codon

Regulated operons:
- amtB2-amtB2. Site: TGCTCTATTTCGGTGCG at -72 (score 4.8). Genes: amtB2 (ASA_3664): Ammonium transporter; amtB2 (ASA_3663): Ammonium transporter.
- glnK-amtB. Site: TGCACCAATGAGGGGCA at -164 (score 5). Genes: glnK (ASA_4013): Nitrogen regulatory protein P-II; amtB (ASA_4014): Ammonium transporter.
- ntrB-ntrC. Site: TGCACCACGTTGGTGCA at -52 (score 5.2). Genes: ntrB (ASA_4122): Nitrogen regulation protein NR(II) (EC 2.7.3.-); ntrC (ASA_4123): Nitrogen regulation protein NR(I), Fis family.
- glnK2. Site: TGCTCTTGTTTGGTGCA at -194 (score 4.9). Genes: glnK2 (ASA_0649): Nitrogen regulatory protein P-II.
- glnA. Sites: CGCACCATTTTAGTGCA at -197 (score 5.5); TGCACTACTTTGAGGCG at -163 (score 4.3). Genes: glnA (ASA_4120): Glutamine synthetase type I (EC 6.3.1.2).

Biological process: Nitrogen assimilation
Effector: Phosphorylated NtrB, signal histidine kinase
Regulator family: Fis
Regulator locus tag: ASA_4123
Regulog: NtrC - Psychromonadaceae/Aeromonadales
